CR1: pathway-derived functional interactions
Reactome functional interaction network. Organism: Homo sapiens.

- CR1 is acted on by [catalysis, same complex, shared input] CFI.
- CR1 is functionally linked, without direction, to [same complex, shared input] C2, C3, C4A, C4B, CFB.